Reaction: 4-cyanobenzaldehyde + H(+) + NADPH = 4-cyanobenzyl alcohol + NADP(+)
Mass and charge balanced.
Compounds:
- 4-cyanobenzaldehyde (MNXM164293; chebi:156308), C8H5NO, charge 0, SMILES N#CC1=CC=C(C=O)C=C1
- H(+) (MNXM1; mnx:PROTON), H, charge 1, SMILES [H+]
- NADPH (MNXM738702; chebi:57783), C21H26N7O17P3, charge -4, SMILES NC(=O)C1=CN([C@@H]2O[C@H](COP(=O)([O-])OP(=O)([O-])OC[C@H]3O[C@@H](N4C=NC5=C4N=CN=C5N)[C@H](OP(=O)([O-])[O-])[C@@H]3O)[C@@H](O)[C@H]2O)C=CC1
- 4-cyanobenzyl alcohol (MNXM164294; chebi:156307), C8H7NO, charge 0, SMILES N#CC1=CC=C(CO)C=C1
- NADP(+) (MNXM5; chebi:58349), C21H25N7O17P3, charge -3, SMILES NC(=O)C1=CC=C[N+]([C@@H]2O[C@H](COP(=O)([O-])OP(=O)([O-])OC[C@H]3O[C@@H](N4C=NC5=C4N=CN=C5N)[C@H](OP(=O)([O-])[O-])[C@@H]3O)[C@@H](O)[C@H]2O)=C1

The same reaction in each source database:
- SABIO-RK: H+ + NADPH + 4-Cyanobenzaldehyde = NADP+ + 4-Cyanobenzyl alcohol

Names: alcohol dehydrogenase (NADP(+)); aldose reductase
EC numbers: 1.1.1.2 (alcohol dehydrogenase (NADP(+))); 1.1.1.21 (aldose reductase)
Source identifiers: SABIO-RK 6703
MetaNetX MNXR132890
